Dichotomous cytokine profiles in COPD endotypes: neutrophil-centric inflammasome pathway (“T2-low” COPD) versus eosinophil-dependent type 2 immunity (“T2-high” COPD), depicting mechanism-specific responses to environmental stimuli
Toward precision medicine in COPD: phenotypes, endotypes, biomarkers, and treatable traits. Cong Xie, et al. Respir Res. 2025 Sep 29;26(NA). PMC12482825, F2

Dichotomous cytokine profiles in COPD endotypes: neutrophil-centric inflammasome pathway (“T2-low” COPD) versus eosinophil-dependent type 2 immunity (“T2-high” COPD), depicting mechanism-specific responses to environmental stimuli. DC Dendritic cell, MMP Matrix metalloproteinase, PGD Prostaglandin D, TSLP Thymic stromal lymphopoietin

Automatic matches of the figure's words to Homo sapiens gene names (unchecked): COPD, AIR, TSLP, IL25, IL33
